MRPL9 (mitochondrial ribosomal protein L9)
Signalling relations curated in SPIKE. Organism: Homo sapiens.

- Interacts with: CA12 (IP) [PMID 16169070]